gly-glu-L (cpd11592) in ModelSEED biochemistry

formula C7H11N2O5, charge -1, mass 203.0

Synonyms: gly-l-glu

Formed in:
- H2O [inside] + ATP [inside] + gly-glu-L [outside] => ADP [inside] + Phosphate [inside] + H+ [inside] + gly-glu-L [inside] (rxn05534)
- H+ [outside] + gly-glu-L [outside] <=> H+ [inside] + gly-glu-L [inside] (rxn12600)
Consumed in:
- H2O + gly-glu-L <=> L-Glutamate + Glycine (rxn12634)